D-ribose degradation in Clostridium perfringens (strain SM101 / Type A)

Class: Carbohydrate metabolism

Sub-pathway: D-ribose 5-phosphate from beta-D-ribopyranose
Step 1 of 2: D-ribose pyranase, gene rbsD (CPR_1602), UniProt Q0SSI9, EC 5.4.99.62
  beta-D-ribopyranose = beta-D-ribofuranose [RHEA:25432]
  Location: Cytoplasm
  Function: Catalyzes the interconversion of beta-pyran and beta-furan forms of D-ribose.
  Evidence for the pathway: by sequence model
